nitrogen remobilization from senescing leaves

Organisms with evidence: Arabidopsis thaliana
Source: PlantCyc 17.0

Reactions in order:
1. pyruvate + phosphate + ATP <=> H+ + phosphoenolpyruvate + AMP + pyrophosphate (EC 2.7.9.1; PYRUVATEORTHOPHOSPHATE-DIKINASE-RXN)
   enzyme: pyruvate, phosphate dikinase [Zea mays], encoded by pdk1 cytosol (Zm00001d038163); located in plastid stroma, cytosol; evidence: PMID 3006590, 1668653, 19329568. Note: Very abundant in leaves. Levels are higher in mesophyll cells, but also occurs in bundle sheath cells. Activity requires light to be active, and rapidly responds to light intensities. A bifunctional PDK regulatory protein phosphorylates a threonine in the active site, and also, dephosphorylates the same PDK threonine. The unphosphorylated protein is active. The chloroplastic isoform encoded by pdk1 has an additional 65 amino acids over the cytosolic isoform encoded by pdk1 cytosol, and transcribed from a different pdk1 promoter. The mature chloroplast isoform is nearly identical to the cytosolic save for the first 10 amino acids (66-75 on the plastid form). The cytosolic isoform, read from a different promoter on the pdk1 gene, is prevalent in late endosperm development, and functions distinct from the canonical C4-PDK, encoded in the pdk1 cytosol transcript.
   enzyme: pyruvate phosphate dikinase [Megathyrsus maximus], gene not recorded
2. phosphoenolpyruvate + hydrogen carbonate => phosphate + oxaloacetate (EC 4.1.1.31; PEPCARBOX-RXN)
   enzyme: phosphoenolpyruvate carboxylase [Amaranthus hypochondriacus], gene not recorded; activated by phosphate
   enzyme: phosphoenolpyruvate carboxylase [Megathyrsus maximus], gene not recorded; evidence: PMID 17337522. Note: In Panicum maximum, two critical enzymes of the C4 pathway phosphoenolpyruvate carboxylase (PEPC) and phosphoenolpyruvate carboxykinase (PEPCK) were found to be coordinately regulated by light and CO2. Under high light intensity and high CO2 concentrations, PEPC was maximally phosphorylated which led to its maximum activation. Under the same conditions, PEPCK was dephosphorylated which however led to its activation. The two enzymes showed very similar but inverse pattern of phosphorylation in response to light and CO2. In addition, the PEPC activity from Panicum maximum was found to be cold-sensitive. Assay of an unpurified protein extracts indicated a loss of 40-60% activity after a cold treatment (45 min or 60 min incubation at 0 degree, Celsius).
   enzyme: phosphoenolpyruvate carboxylase [Panicum miliaceum], gene not recorded
   enzyme: phosphoenolpyruvate carboxylase, gene not recorded; activated by phosphoenolpyruvate, glycine (allosteric), β-D-glucose 6-phosphate (allosteric); inhibited by L-aspartate (allosteric), (S)-malate (allosteric); evidence: PMID 10652147, 10531501, 3355158. Note: There are at least three isozymes of phosphoenolpyruvate carboxylase (PEPC) in maize, the C3 form (involved in C3 photosynthesis, Calvin cycle), the C4 form (involved in C4 photosynthesis, described here), and the root form. The C4 PEPC is located in the cytosol of mesophyll cells of leaves and is encoded by the maize pep1 gene. The C4 PEPC is reversibly regulated by phosphorylation. It is phosphorylated at a conserved N-terminal serine during the day time to become a more active form and dephosphorylated during the night to a less active form.
   enzyme: phosphoenolpyruvate carboxylase [Arabidopsis thaliana], encoded by PPC3 (AT3G14940); evidence: PMID 17894783, 20202167. Note: Phosphoenolpyruvate carboxylase (PEPC) is an enzyme often associated with photosynthesis in C4 plants such as Zea mays (see ZmPEPC). However, in C3 plants, such as Arabidopsis thaliana col, this enzyme may also play a role in several processes such as replenishing depleted TCA cycle compounds that have been used for nitrogen assimilation or providing carbon skeletons for nitrogen remobilization during senescence [PMID 17894783, 20202167]. There are two types of PEPCs found in plants. This PPC3 enzyme is one of three "plant-type PEPCs" found in Arabidopsis thaliana col. Overexpression of this enzyme in E.coli increased the PEP carboxylase activity of the extract indicating that this protein does have catalytic activty. Interestingly, PPC3 and the other plant-type PEPCs may interact with with bacterial-type PEPCs to form complexes that allow PEPC activity to persist under conditions that would normally inhibit plant-type PEPC activity. Arabidopsis has one bacterial-type PEPC, PPC4. When expressed alone in E.coli this protein had no PEPC activity. However, when the RcPPC4 ortholog from Ricinus communis (castor bean) was incubated with PPC3 from Arabidopsis, an active heterooligomeric complex with novel PEPC enzymatic properties was generated. This supports the previous finding of this type of heterooligomeric complex in vivo in castor bean. Further work will be required to determine if a similar complex is formed in Arabidopsis, and, if so, what its enzymatic properties and biological significance are.
3. acetyl-CoA + H2O + oxaloacetate => citrate + coenzyme A + H+ (EC 2.3.3.3, 2.3.3.16, 2.3.3.1; CITSYN-RXN)
   enzyme: citrate synthase [Arabidopsis thaliana], encoded by AT2G44350; located in mitochondrion; evidence: PMID 2491664, 10427772, 15157177, 18210371. Note: The mitochondrial isoform of citrate synthase is an important enzyme in the TCA cycle. It can also play a role in producing citrate for extrusion from the roots where it can help to improve phosphate uptake [PMID 2491664, 10427772]. Following the original cloning of the cDNA for this gene, it was overexpressed in cultured Daucus carota (carrot) cells. Increased citrate synthase activity was observed in cells expressing the citrate synthase gene compared to wild-type cells and cells transformed with a vector control. In these experiments, the specific activity of the Arabidopsis enzyme could not be measured separately from the endogenous carrot mitochondrial citrate synthase. But, in a cell culture expressing a high level of the Arabidopsis cDNA, the citrate synthase activity was 0.24 μmol (mg protein)-1 min^-1 compared to 0.12 μmol (mg protein)-1 min^-1 in the wild type cells. Proteomic experiments in Arabidopsis have demonstrated that this enzyme localizes in the mitochondria as would be expected for a TCA cycle participant [PMID 10427772, 11743115, 14671022]. However there is some evidence that it is associated with the cell wall fraction and could possibly be secreted. This might have interesting implications for rhizosphere organic acid excretion and phosphate uptake.
   enzyme: citrate synthase [Arabidopsis thaliana], encoded by AT3G58750; located in peroxisome
   enzyme: citrate synthase [Arabidopsis thaliana], encoded by AT2G42790; located in peroxisome; evidence: PMID 15923350. Note: Based on its peroxisomal localization and the phenotype of mutant plants, this protein is believed to function in fatty acid oxidation and not in the TCA cycle or glyoxylate metabolism.
   enzyme: citrate synthase [Daucus carota], encoded by CS; evidence: PMID 11100775. Note: The mitochodrial form of citrate synthase may play an important role in allowing carrot roots to produce and then secrete the organic acid citrate into the soil to improve phosphate uptake [PMID 11100775], Over-expression of this enzyme in Arabidopsis thaliana (Ws ecotype) results in a significant increase in citrate synthase activity. The protein can be detected in its mature form indicating that it has been processed and transported into the mitochondria.
4. citrate <=> cis-aconitate + H2O (EC 4.2.1.3; ACONITATEDEHYDR-RXN)
   enzyme: aconitase [Arabidopsis thaliana], encoded by ACO2 (AT4G26970); evidence: PMID 17013749. Note: ACO2 is an aconitase that can catalyze the conversion of citrate to D-threo-isocitrate through a cis-aconitate intermediate, based on the phenotype of reduced aconitase activity in an aco2 mutant. ACO2 may participate in the TCA cycle and other primary metabolic pathways and it is believed to accumulate in the mitochondria and the cytosol. aco2 mutants have an elevated level of transcripts for CSD2, which encodes a superoxide dismutase, and show enhanced tolerance to oxidative stress. Interestingly, one member of the aconitase family, ACO1, was shown to specifically bind to the 5' UTR of CSD2 in vitro.
   enzyme: aconitase [Arabidopsis thaliana], encoded by ACO3 (AT2G05710); evidence: PMID 17013749. Note: ACO3 is an aconitase that can catalyze the conversion of citrate to D-threo-isocitrate through a cis-aconitate intermediate, based on the phenotype of reduced aconitase activity in an aco3 mutant. ACO3 may participate in the TCA cycle and other primary metabolic pathways and it is believed to accumulate in the mitochondria and the cytosol. aco3 mutants have an elevated level of transcripts for CSD2, which encodes a superoxide dismutase, and show enhanced tolerance to oxidative stress. Interestingly, one member of the aconitase family, ACO1, was shown to specifically bind to the 5' UTR of CSD2 in vitro.
   enzyme: aconitase [Arabidopsis thaliana], encoded by ACO1 (AT4G35830); evidence: PMID 17013749. Note: ACO1 is an aconitase that can catalyze the conversion of citrate to D-threo-isocitrate through a cis-aconitate intermediate, based on the phenotype of reduced aconitase activity in an aco1 mutant. ACO1 may participate in the TCA cycle and other primary metabolic pathways and it is believed to accumulate in the mitochondria and the cytosol. Interestingly, ACO1 can specifically bind to the 5' UTR of CSD2, which encodes a superoxide dismutase, in vitro and can affect the levels of CSD2 transcript accumulation in vivo. Either through this mechanism or other undiscovered mechanisms, ACO1 appears to play a role in the response to oxidative stress in Arabidopsis thaliana.
5. cis-aconitate + H2O <=> D-threo-isocitrate (EC 4.2.1.3; ACONITATEHYDR-RXN)
   enzyme: aconitase [Arabidopsis thaliana], encoded by ACO2 (AT4G26970); evidence: PMID 17013749. Note: ACO2 is an aconitase that can catalyze the conversion of citrate to D-threo-isocitrate through a cis-aconitate intermediate, based on the phenotype of reduced aconitase activity in an aco2 mutant. ACO2 may participate in the TCA cycle and other primary metabolic pathways and it is believed to accumulate in the mitochondria and the cytosol. aco2 mutants have an elevated level of transcripts for CSD2, which encodes a superoxide dismutase, and show enhanced tolerance to oxidative stress. Interestingly, one member of the aconitase family, ACO1, was shown to specifically bind to the 5' UTR of CSD2 in vitro.
   enzyme: aconitase [Arabidopsis thaliana], encoded by ACO3 (AT2G05710); evidence: PMID 17013749. Note: ACO3 is an aconitase that can catalyze the conversion of citrate to D-threo-isocitrate through a cis-aconitate intermediate, based on the phenotype of reduced aconitase activity in an aco3 mutant. ACO3 may participate in the TCA cycle and other primary metabolic pathways and it is believed to accumulate in the mitochondria and the cytosol. aco3 mutants have an elevated level of transcripts for CSD2, which encodes a superoxide dismutase, and show enhanced tolerance to oxidative stress. Interestingly, one member of the aconitase family, ACO1, was shown to specifically bind to the 5' UTR of CSD2 in vitro.
   enzyme: aconitase [Arabidopsis thaliana], encoded by ACO1 (AT4G35830); evidence: PMID 17013749. Note: ACO1 is an aconitase that can catalyze the conversion of citrate to D-threo-isocitrate through a cis-aconitate intermediate, based on the phenotype of reduced aconitase activity in an aco1 mutant. ACO1 may participate in the TCA cycle and other primary metabolic pathways and it is believed to accumulate in the mitochondria and the cytosol. Interestingly, ACO1 can specifically bind to the 5' UTR of CSD2, which encodes a superoxide dismutase, in vitro and can affect the levels of CSD2 transcript accumulation in vivo. Either through this mechanism or other undiscovered mechanisms, ACO1 appears to play a role in the response to oxidative stress in Arabidopsis thaliana.
6. D-threo-isocitrate + NADP+ <=> 2-oxoglutarate + CO2 + NADPH (EC 1.1.1.42; ISOCITDEH-RXN)
   enzyme: NADP+-dependent isocitrate dehydrogenase [Arabidopsis thaliana], encoded by cICDH (AT1G65930); evidence: PMID 20199623. Note: The cICDH protein acts as an NADP+-dependent isocitrate dehydrogenase. It is believed to act in the cytosol. Unlike the mitochondrial NAD+-dependent isocitrate dehydrogenases (see EC 1.1.1.41 ), this enzyme is not expected to participate in the Krebs / TCA cycle directly, however, the observation of reduced levels of succinate, fumarate, and malate in icdh mutant plants suggests that it is involved in the metabolic flux toward the TCA cycle. However, it might play a more important role in maintaining redox homeostasis and contributing to pathogen defense responses.
7. NAD+ + D-threo-isocitrate => 2-oxoglutarate + NADH + CO2 (EC 1.1.1.286, 1.1.1.41; ISOCITRATE-DEHYDROGENASE-NAD+-RXN)
   enzyme: NAD+-dependent isocitrate dehydrogenase regulatory subunit [Arabidopsis thaliana], encoded by IDH-I (AT4G35260); located in mitochondrion; evidence: PMID 17468208. Note: The IDH-I gene is predicted to encode a regulatory subunit of the mitochondrially-localized NAD+-dependent isocitrate lyase [PMID 17468208, 14671022]. idhi mutants have reduced levels of NAD+-dependent isocitrate lyase activity.
   enzyme: NAD+-dependent isocitrate dehydrogenase catalytic subunit [Arabidopsis thaliana], encoded by IDH-V (AT5G03290); located in mitochondrion; evidence: PMID 17468208, 16527867. Note: The IDH-V gene is predicted to encode a catalytic subunit of the mitochondrially-localized NAD+-dependent isocitrate dehydrogenase [PMID 17468208, 14671022]. idhv mutants have reduced levels of NAD+-dependent isocitrate dehydrogenase activity. In addition, IDH-V can functionally complement a yeast idh1 idh 2 NAD+-dependent isocitrate dehydrogenase mutant when co-expressed with an IDH regulatory subunit (IDH-I, IDH-II, or IDH-III).
   enzyme: NAD+-dependent isocitrate dehydrogenase regulatory subunit [Arabidopsis thaliana], encoded by IDH-II (AT2G17130); located in mitochondrion; evidence: PMID 16527867. Note: The IDH-II gene is predicted to encode a regulatory subunit of the mitochondrially-localized NAD+-dependent isocitrate dehydrogenase [PMID 17468208, 14671022]. idhii mutants have reduced levels of NAD+-dependent isocitrate dehydrogenase activity [PMID 17468208]. In addition, IDH-II can functionally complement a yeast idh1 idh 2 NAD+-dependent isocitrate dehydrogenase mutant when co-expressed with an IDH catalytic subunit (IDH-V or IDH-VI).
   enzyme: NAD+-dependent isocitrate dehydrogenase regulatory subunit [Arabidopsis thaliana], encoded by IDH-III (AT4G35650); located in mitochondrion; evidence: PMID 16527867. Note: The IDH-III gene encodes a regulatory subunit of the mitochondrially-localized NAD+-dependent isocitrate lyase based on its ability to functionally complement a mutation in the IDH1 gene from S.cerevisiae [PMID 16527867, 14671022]. Although IDH-III, IDH-I, and IDH-II are all believed to act as regulatory subunits of the NAD+-dependent isocitrate lyase, IDH-III appears to have the most restricted expression pattern and is found primarily in the pollen.
   enzyme: NAD+-dependent isocitrate dehydrogenase [Arabidopsis thaliana], encoded by IDH-V (AT5G03290) + IDH-II (AT2G17130); located in mitochondrion; evidence: PMID 16527867. Note: The mitochondrially-localized NAD+-dependent isocitrate dehydrogenase is a heteromeric complex in all species studied to date including yeast (S.cerevisiae), cows, pigs, tobacco Nicotiana tabacum, and Arabidopsis, though the subunit composition and stoichiometry of the complexes seem to differ between species [PMID 2198251, 16527867, 7287723, 4319243, 9881153]. The Arabidopsis complex appears to be similar to the yeast complex composed of IDH1 and IDH2 where one catalytic and one regulatory are required for activity [PMID 2198251, 16527867, 9881153]. Arabidopsis has three regulatory subunits (IDH-I, IDH-II, and IDH-III) plus two catalytic subunits (IDH-V and IDH-VI). Any of the six potential dimeric combinations of a regulatory and catalytic subunit can functionally complement the yeast idh1 idh2 double mutant, whereas none of the subunits alone have been shown to complement the double mutant. The representative IDH-II / IDH-V complex shown here contains two of the best-characterized subunits. The exact stoichiometry of the subunits in the complex is unknown and it remains possible that multimeric complexes containing one or more different catalytic and regulatory subunits together may also form in planta as suggested for tobacco [PMID 16527867, 9881153]. This enzyme complex is believed to function in the TCA cycle and may participate in nitrogen assimilation pathways as well [PMID 16527867, 17468208].
   enzyme: NAD+-dependent isocitrate dehydrogenase catalytic subunit [Arabidopsis thaliana], encoded by IDH-VI (AT3G09810); located in mitochondrion; evidence: PMID 16527867. Note: The IDH-VI gene is predicted to encode a catalytic subunit of the mitochondrially-localized NAD+-dependent isocitrate lyase [PMID 17468208, 14671022, 16527867]. Its ability to functionally complement an idh1 idh2 double mutant from S.cerevisiae when co-expressed with any of the regulatory subunits (IDH-I, IDH-II, or IDH-III) supports this enzymatic function for IDH-VI.
   follows step 5
8. 2-oxoglutarate + L-glutamine + 2 reduced ferredoxin [iron-sulfur] cluster + 2 H+ => 2 L-glutamate + 2 oxidized ferredoxin [iron-sulfur] cluster (EC 1.4.7.1; GLUTAMATE-SYNTHASE-FERREDOXIN-RXN)
   enzyme: glutamate synthase [Vitis vinifera], gene not recorded (protein glutamate synthase (ferredoxin-dependent)). Note: There are two isoforms of glutamate synthase in plants, a ferredoxin-dependent form and an NADH-dependent form. The two isoforms are distributed in different tissues and at different developmental stages [PMID 12231780, 15501908]. The ferredoxin-dependent isoform is the major enzymic form in green leaves. It is essential for the re-assimilation of ammonium released from photorespiration and from primary ammonium assimilation. Most reported plant ferredoxin-dependent isoforms are monomeric.
   enzyme: glutamate synthase (ferredoxin-dependent) [Arabidopsis thaliana], encoded by AT5G04140; evidence: PMID 9596633. Note: There are two genes in Arabidopsis encoding ferredoxin-dependent glutamate synthase. GLU1 is primarily expressed in the leaves and its expression is induced by light and sucrose, whereas GLU2 is preferentially expressed in roots. Both GLU1 and GLU2 have a chloroplast targetting signal. GLU1 plays a major role in assimilating the large amount of ammonia released from photorespiration and is also involved in primary nitrogen assimilation in leaves. GLU2 may be involved in primary nitrogen assimilation in roots. The GLU1 mutant which has drastically reduced leaf Fd-GOGAT activities is not viable under photorespiration conditions. The GLU1 mutant does not respond to exogenously supplied inorganic nitrogen under normal conditions.
   follows step 6

Genes (16): pdk1 cytosol, PPC3, AT2G44350, AT3G58750, AT2G42790, CS, ACO2, ACO3, ACO1, cICDH, IDH-I, IDH-V, IDH-II, IDH-III, IDH-VI, AT5G04140

Identifier: PWY-6549
Pathway class: Transport
Linked pathways: pyruvate -> L-alanine degradation III
Expected taxonomic range: Embryophyta
References: PMID 20237111, 20202167, 16527867

Summary:
General Background In plants, the protein levels in seeds influence seed survival in natural settings and help determine the seeds' nutritional value and processing properties when they are grown for human and animal consumption. A large fraction of this protein content may be derived from the remobilization of nitrogen from proteins in senescing leaves [PMID 11244107, 16690166, 17244043]. This nitrogen can be transported in the form of amino acids, prinicipally glutamine, through the phloem. Improving the efficiency of this process could lead to the production of seed-based crops with higher protein levels [PMID 20202167]. One of the enzymes in this pathway, pyruvate, orthodiphosphate dikinase (PPDK), plays a prominent role in photosynthesis in C4 plants such as Zea mays (maize), yet it is also expressed in C3 plants, such as Arabidopsis thaliana col. This pathway may help to explain the physiological function of PPDK in C3 plants [PMID 20202167]. Interestingly, in all plant species studied to date, both a cytosolic and a chloroplastic isoform of the PPDK enzyme are generated from alternative promoters upstream of the same chromosomal locus. Over-expression of the cytosolic form of this enzyme in Arabidopsis during senescence can lead to an increase in seed weight and seed nitrogen content indicating that this form of the enzyme may be important for nitrogen remobilization [PMID 20202167]. About This Pathway Portions of this pathway likely occurs in several subcellular compartments, notably, the cytosol, mitochondria, and chloroplast. The pyruvate that initally feeds into this pathway may be derived from the deamination of some amino acids, such as threonine, glycine, serine, alanine, and cysteine. Starting with pyruvate, after the sequential activities of cytosolic PPDK and PEP carboxylase, the oxaloacetate (OAA) produced can flow into the TCA cycle in the mitochondria where it can be converted to citrate. The citrate may be metabolized in the mitochondria or the cytosol by aconitase. The subsequent transformation of isocitrate into 2-oxoglutarate can be catalyzed by NAD+-dependent isocitrate dehydrogenase in the mitochondria [PMID 16527867] or by NADP+-dependent isocitrate dehydrogenase in the cytosol [PMID 20199623, 20202167]. In the chloroplast, this 2-oxoglutarate carbon skeleton can then be transformed into a nitrogen-transporting amino acid by the activities of glutamate synthase and glutamine synthase. The resulting L-glutamine can then be exported to seeds through the phloem [PMID 20202167].
